MNXR116733: retroviral ribonuclease H

Reaction: DNA + 2 RNA = a RNA-DNA hybrid + H2O
Not balanced or not checked.
EC numbers: 3.1.26.13 (retroviral ribonuclease H)

The same reaction in each source database:
- MetaCyc RXN-11143: a RNA-DNA hybrid + H2O => DNA + 2 a ribonucleic acid
